# rocD to rocF operon

Organism: Bacillus subtilis 168
Source: SubtiWiki

Genes in order:
1. rocD (BSU_40340): ornithine transaminase
2. rocE (BSU_40330): amino acid permease
3. rocF (BSU_40320): arginase

Activated by: ahrC, rocR
Repressed by: codY, spo0A
Sigma factor: sigL
